AMP biosynthesis via salvage pathway in Cereibacter sphaeroides (strain KD131 / KCTC 12085) (Rhodobacter sphaeroides)

Class: Purine metabolism

Sub-pathway: AMP from adenine
Step 1 of 1: Adenine phosphoribosyltransferase, gene apt (RSKD131_0143), UniProt B9KM05, EC 2.4.2.7
  AMP + diphosphate = 5-phospho-alpha-D-ribose 1-diphosphate + adenine [RHEA:16609]
  Location: Cytoplasm
  Evidence for the pathway: by sequence model
